DAD3 (SGD:S000007595)
GO-CAM causal activity model. Organism: Saccharomyces cerevisiae S288C.

Annotated activities:
- DAD3 acts in attachment of spindle microtubules to kinetochore [direct assay: PMID 17620411]
- DAD3 acts in positive regulation of microtubule polymerization [direct assay: PMID 15664196]
- DAD3 acts in positive regulation of attachment of spindle microtubules to kinetochore [direct assay: PMID 20479468]
Other statements:
- DAD3 (contributes to microtubule binding) [direct assay: PMID 15664196]
- DAD3 (contributes to microtubule plus-end binding) [direct assay: PMID 20479465]
- DAD3 (part of DASH complex) [direct assay: PMID 15664196]